MNXR149336: alpha-D-mannosyl-3-phosphoglycerate phosphohydrolase

Reaction: (2R)-2-O-(alpha-D-mannosyl)-glycerate + phosphate = 2-O-(alpha-D-mannosyl)-3-phospho-D-glycerate + H2O
Mass and charge balanced.
EC numbers: 3.1.3.70 (mannosyl-3-phosphoglycerate phosphatase)

The same reaction in each source database:
- KEGG R05790 (alpha-D-mannosyl-3-phosphoglycerate phosphohydrolase): 2-(alpha-D-Mannosyl)-3-phosphoglycerate + H2O <=> 2-O-(alpha-D-Mannosyl)-D-glycerate + Orthophosphate
- MetaCyc 3.1.3.70-RXN: H2O + 2-O-(alpha-D-mannosyl)-3-phospho-D-glycerate => 2-O-(alpha-D-mannosyl)-D-glycerate + phosphate
- Rhea 19309: 2-O-(alpha-D-mannosyl)-3-phosphoglycerate + H2O = (2R)-2-O-(alpha-D-mannosyl)-glycerate + phosphate
- SABIO-RK 5381: H2O + 2-(alpha-D-Mannosyl)-3-phosphoglycerate = Phosphate + 2(alpha-D-Mannosyl)-D-glycerate
- ModelSEED rxn04037 (alpha-D-mannosyl-3-phosphoglycerate phosphohydrolase; R05790; mannosyl-3-phosphoglycerate phosphatase): H2O + 2-(alpha-D-Mannosyl)-3-phosphoglycerate = Phosphate + alpha-Mannosylglycerate
